ALDH8A1 (Homo sapiens): relations recorded in Comparative Toxicogenomics Database
Gene-to-gene relations here were derived automatically, often by joining two papers through a shared chemical. They need not mean that one gene acts on the other.

ALDH8A1 has its expression controlled by NOG [PMID 27188386].
ALDH8A1 is affected by 17beta-estradiol [PMID 20106945]; 2,2',4,4'-Tetrabromodiphenyl ether [PMID 19095052]; 2,3,7,8-tetrachlorodibenzodioxine [PMID 16267337, 19770486, 20106945, 21570461, 21632981]; Aflatoxin B2 alpha [PMID 30157460]; Arsenic Trioxide [PMID 25424538]; CGP 52608 [PMID 28238834]; Heliotrine [PMID 26100227]; N-Nitrosopyrrolidine [PMID 32234424]; O-methyleugenol [PMID 32234424]; Rosiglitazone [PMID 25572481]; Senkirkine [PMID 26100227]; aflatoxin B1 [PMID 19770486, 20106945, 21632981, 21641981, 22100608, 27153756]; amphotericin B [PMID 28534445]; aristolochic acid A [PMID 33212167]; azathioprine [PMID 22623647]; benzo[a]pyrene [PMID 19737606, 19770486, 20106945, 21632981, 21871943, 22316170 and 3 more]; beta-naphthoflavone [PMID 19737606]; birabresib [PMID 35486664]; bosentan [PMID 29761207]; chlorpyrifos [PMID 25424538]; cyclosporin A [PMID 19770486, 20106945, 21632981, 27989131]; cypermethrin [PMID 25424538]; deguelin [PMID 33512557]; dorsomorphin [PMID 27188386]; formaldehyde [PMID 23649840].
ALDH8A1 is affected by hexachlorocyclohexane [PMID 24356939]; ochratoxin A [PMID 23824090, 24356939]; paracetamol [PMID 21420995]; perfluorononanoic acid [PMID 32588087]; perfluorooctane-1-sulfonic acid [PMID 32588087]; phenobarbital [PMID 28541575]; pyrrolizidine alkaloid [PMID 26100227]; rotenone [PMID 29955902]; senecionine [PMID 26100227]; silicon dioxide [PMID 25351596]; sodium arsenite [PMID 29301061, 37682722]; sodium dichromate [PMID 17685462]; urethane [PMID 28818685]; valproic acid [PMID 15901671, 26272509, 27188386, 28001369, 29154799]; zoledronic acid [PMID 24714768].
ALDH8A1 is in a complex with RORA.